sulfite oxidation IV (sulfite oxidase)

Organism: Arabidopsis thaliana
Source: AraCyc PMN 17

Identifier: PWY-5326
Pathway class: Sulfite Oxidation
Linked pathways: sulfate -> sulfate activation for sulfonation -> assimilatory sulfate reduction II
References: PMID 8586770, 16407262, 15653809, 16307306, 11598126, 14956, 9242907, 16048997

Summary:
Supporting evidence for this pathway in Arabidopsis thaliana col: This pathway is on the list of Common Viridiplantae Pathways (CVP) generated for the COMET project, which includes pathways that are thought to be present in all or most Viridiplantae species including algae. All UPP pathways are automatically imported into databases regardless of Pathologic predictions. Summary from MetaCyc: Sulfite in excess will cause damage to the organism, by breaking disulfide bridges (sulfitolysis), forming metabolic inhibitors such as hydroxysulfonates and interfere with the availability of essential cations required for nutrition. Sulfite oxidation is different in plants and animals. In vertebrates the role of sulfite oxidation lays in the detoxification of sulfite derived from the decomposition of sulfur-containing amino acids. In addition, sulfite is formed from sulfur dioxide, an environmental pollutant, and is provided exogenously, either as a constituent of certain fruits, or as a preservative in dried fruits, vegetables and wine [PMID 8586770]. In plants, sulfite is produced as an intermediate during the assimilation of sulfur, by reducing sulfate via sulfite to sulfide to form cysteine. Both animals and plants possess EC 1.8.3.1, a molybdenum-containing enzyme that converts sulfite to sulate using oxygen as the electron donor. One major point of difference is the location of the enzyme, which is found in vertebrates in the mitochondria, but is localized to the peroxisome in plants [PMID 15653809]. In animals the enzyme is is located in the mitochondrial intermembrane space and is active mostly in the liver, where it catalyzes the terminal reaction in the oxidative degradation of the sulfur-containing amino acids cysteine and methionine (see superpathway of L-methionine salvage and degradation). The enzyme has been isolated from different sources and exists as a homodimer of molecular weight in the range 101-110 kDa. In animals (but not plants) the enzyme also contains a heme group. Each subunit can be proteolytically cleaved into two domains [PMID 14956], the smaller of which contains a b5 cytochrome, while the larger harbors the molybdenum cofactor [PMID 9242907]. Sulfite oxidase deficiency is a lethal genetic disease in animals. It can be caused by defects in the sulfite oxidase gene, or in genes involved in molybdenum cofactor biosynthesis [PMID 16048997]. In plants sulfite oxidation constitutes a converse pathway to sulfate assimilation that occurrs in chloroplasts. The peroxisomal location of sulfite detoxification solves the problem of having two counteracting pathways in the same cell compartment [PMID 16307306]. In contrast to its animal counterpart the plant sulfite oxidase lacks the heme domain, hence being the only known Mo enzyme that possesses no other redox-active centers [PMID 11598126, 16407262]. While sulfite produced during the process of sulfate assimilation is converted into sulfide rapidly, sulfite oxidase has been described as a 'safety valve' to detoxify increased levels of sulfite [PMID 16307306], which would be harmful to plants. Both enzymatic and non-enzymatic steps are involved in the sulfite oxidation in plants under conditions of high sulfite concentration, as the catalase in the peroxisomes is inhibited by sulfite, which would result in excess hydrogen peroxide, which oxidizes sulfite non-enzymatically [PMID 16407262].

Steps:
1. sulfite + dioxygen + H2O => hydrogen peroxide + sulfate (EC 1.8.3.1; SULFITE-OXIDASE-RXN)
   no enzyme is linked to this step in the database

Genes (1): SOX
